Proposed metabolic pathway for ETBE and TBA in humans and rats
Systematic evaluation of the evidence base on ethyl tert-butyl ether and tert-butyl alcohol for carcinogenic potential in humans; lack of concern based on animal cancer studies and mechanistic data. Brianna N. Rivera, et al. Curr Res Toxicol. 2026;10(NA). PMC12723127, F2

Proposed metabolic pathway for ETBE and TBA in humans and rats. (Sources include: Amberg et al., 2000, Bernauer et al., 1998; McGregor, 2010)
